# Sodium/proton exchanger complex, NHE1-CHP1 variant
Organism: Homo sapiens
Complex Portal accession: CPX-26449
Assembly: Heterotetramer

Electroneutral ATP-dependent, secondary active transporter present in the basolateral plasma membrane of polarized epithelia where it mediates the exchange of extracellular Na+ for intracellular H+ thus maintaining a neutral intracellular pH and cell volume.

Properties: The SLC9A1 molecules form a symmetrical dimer, linking via a region of their transmembrane domains. The two CHP1 molecules reside at opposite ends of the SCL9A1 dimer. When transitioning between an outward and inward state, the SLC9A1 dimerization domain remains fixed in position while the core domain undergoes up and down movement across the membrane.

Gene Ontology: intracellular sodium ion homeostasis (GO:0006883); sodium:proton antiporter activity (GO:0015385); basolateral plasma membrane (GO:0016323); cation-transporting ATPase complex (GO:0090533); regulation of intracellular pH (GO:0051453)

Components:
- SLC9A1 (Sodium/hydrogen exchanger 1, UniProt P19634), 2 copies
- CHP1 (Calcineurin B homologous protein 1, UniProt Q99653), 2 copies

Rhea reactions: RHEA:29419
Reactome: R-HSA-5333682
PDB structures: 7DSV, 2E30, 7DSX
EMDB maps: EMD-30847, EMD-30849
Evidence: physical interaction evidence used in manual assertion (ECO:0000353); intact:EBI-25684595
References: PMID 17050540, PMID 34108458